Olfr190 (MGI:MGI:3030024)
Organism: Mus musculus
Type: Gene Ontology causal activity model

Annotated activities:
- Or5h22 acts causally upstream of or within sensory perception of smell [PMID 14611657]
- Or5h22 acts causally upstream of or within G protein-coupled receptor signaling pathway [PMID 14611657]
- Or5h22 has olfactory receptor activity [PMID 14611657]
Other statements:
- Or5h22 (located in membrane) [PMID 14611657]